ZMYND11 (Homo sapiens): relations recorded in Comparative Toxicogenomics Database
Pathway Commons computed the links between genes from records about chemicals. Many just mean that two genes share a chemical or a treatment in the cited papers.

ZMYND11 has its expression controlled by INS [PMID 28628672]; NOG [PMID 27188386].
ZMYND11 is affected by 3-isobutyl-1-methyl-7H-xanthine [PMID 28628672]; CGP 52608 [PMID 28238834]; FR900359 [PMID 37730182]; acrolein [PMID 32845096]; all-trans-retinoic acid [PMID 33167477]; aristolochic acid A [PMID 33212167]; benzo[a]pyrene [PMID 27901495]; benzo[a]pyrene diol epoxide I [PMID 19150397]; bisphenol A [PMID 36232920]; bisphenol F [PMID 28628672]; bortezomib [PMID 20977926]; dexamethasone [PMID 28628672]; disodium selenite [PMID 18175754]; dorsomorphin [PMID 27188386]; entinostat [PMID 27188386]; geldanamycin [PMID 26705709]; geraniol [PMID 27683099]; indometacin [PMID 28628672]; methotrexate [PMID 24449571]; ozone [PMID 32845096]; silicon dioxide [PMID 25895662]; trichostatin A [PMID 24935251, 26272509, 27188386, 28542535]; valproic acid [PMID 23179753, 24383497, 24935251, 25979313, 26272509, 27188386 and 2 more].
ZMYND11 is in a complex with RORA.